# 5-hydroxytryptamine-3A/D receptor complex
Organism: Homo sapiens
Complex Portal accession: CPX-272
Also called: 5-hydroxytryptamine 3A/D receptor complex; 5-hydroxytryptamine-gated receptor channel; 5-hydroxytryptamine-gated receptor 3A/D complex; 5-HT3-A/D receptor complex; 5HT-3A/D receptor complex; 5HT3-A/D receptor complex; 5-HT-3A/DR complex; 5HT3A/D-R complex; HT-R3A/D complex; HTR3A/D complex; Serotonin-3A/D receptor complex; Serotonin 3A/D receptor complex; Serotonin receptor 3A/D complex; Serotonin-gated receptor 3A/D complex; Serotonin-activated receptor 3A/D complex; 5-HT-3A/D receptor complex; 5-HT3A/D receptor complex; 5HT3A/D receptor complex; 5-HT-3A/D-R complex; 5-HT3A/DR complex; 5-HT3A/D-R complex; 5HT3A/DR complex; HT-R3-A/D complex; HTR3-A/D complex; Serotonin-gated receptor channel; Serotonin 3 (5-HT3) receptor; 5-hydroxytryptamine-3A/D ion channel receptor complex; 5-hydroxytryptamine-3A/D cation-selective channel receptor complex; 5-hydroxytryptamine-3A/D cation channel receptor complex; 5-hydroxytryptamine receptor 3A/D complex

Inward-rectifying, ligand-gated ion channel, which when activated by 5-hydroxytryptamine (5-HT, serotonin) causes fast neuronal depolarization and excitation or modulation of neurotransmitter release depending on their neuronal localisation (central and/or peripheral nervous system). A cation-specific, but otherwise relatively non-selective, ion channel with low conductance. Ca2+-permeability is related to subunit composition with 5HT3A homopentamers being more permeable than 5HT3A/B heteropentamers. Found pre- and post-synaptically but with different properties - pre-synaptic 5-HT3 receptors are predominantly calcium-permeant while post-synaptic receptors are permeant to Na+ and K+. Also Mg2+ permeant. Pre-synaptic depolarisations are generally slower than post-synaptic depolarisations. 5-HT3 receptors increase the frequency of spontaneous excitatory post-synaptic currents (sEPSCs) or miniature EPSCs (mEPSCs). These may be related to 5-HT3-induced depolarisation of pre-synaptic membranes and subsequent activation of cholinergic or glutamatergic neurotransmissions or evoked excitatory post-synaptic currents (eEPSCs) or spontaneous inhibitory post-synaptic currents (sIPSCs) related to GABAergic neurotransmissions post-synaptic 5-HT3 receptor activation. 5-HT3 receptors are highly expressed in the vagal terminals of the dorsal vagal complex where it is involved in the vomiting reflex (especially post-operative and chemotherapy- and radiation-induced vomiting and nausea). 5-HT3 receptor antagonists therefore act as effective anti-emetic drugs. 5-HT3D subunits are predominantly expressed in the gastrointestinal (GI) tract where serotonin mediates control over a variety of physiological functions such as the contraction/relaxation of smooth muscle, and peristaltic and secretory reflexes, directly or indirectly through intrinsic primary afferent neurons. Plays an important role in the regulation of inflammation and immune responses in the peripheral nervous system. Activation of 5-HT3 receptors on visceral afferents in some irritable bowel syndrome (IBS) patients results in visceral hypersensitivity. Chaperone proteins assist assembly, modifications and export from the ER followed by transport in vesicle-like structures along microtubules to the plasma membrane where they typically form clusters in F-actin-rich regions.

Properties: Pentamer that forms a central channel. Each subunit consists of a large, N-terminal, extracellular domain, four transmembrane (TM) domains (M1-M4), of which M2 lines the channel, as well as intra- and extracellular loops connecting the TM domains and an extracellular C-terminus. Cation selectivity is determined by the M2 TM domain as well as the cytoplasmic M3-M4 loop while conductance efficiency is related to residues in the M3-M4 loop. The 5-HT3A subunits, at least, are N-glycosylated and phosphorylated in the cytoplasmic M3-M4 loop. The 5-HT3A subunit exists as different splice variants in different mammalian species, some of which are only functional in complex with canonical chains. The architecture of the 5-HT3D subunit is rather different to the other 5-HT3 subunits. It lacks the signal sequence and the large N-terminal region, including the ligand binding site.

Gene Ontology: transmembrane transport (GO:0055085); serotonin binding (GO:0051378); serotonin-gated cation-selective channel activity (GO:0022850); serotonin-activated cation-selective channel complex (GO:1904602); serotonin receptor signaling pathway (GO:0007210)

Components:
- HTR3A (5-hydroxytryptamine receptor 3A, UniProt P46098)
- HTR3D (5-hydroxytryptamine receptor 3D, UniProt Q70Z44)

Ligands: serotonin (5-hydroxytryptamine, CHEBI:28790)
Disease: Schizophrenia [MONDO:0005090]: A severe emotional disorder of psychotic depth characteristically marked by a retreat from reality with delusion formation, HALLUCINATIONS, emotional disharmony, and regressive behaviour.; Depression [EFO:0003761]: Severe mental disorder with onset in MIDDLE AGE, marked by withdrawl, abnormal affect, disturbed intellectual processes, and there may be regression.; Bipolar disorder [MONDO:0004985]: A major affective disorder marked by severe mood swings (manic or major depressive episodes) and a tendency to remission and recurrence.; Post-operative nausea and vomiting [EFO:0004888]: Emesis and queasiness occurring after anesthesia.; Chemotherapy-induced nausea and vomiting [EFO:0006911]: Emesis and queasiness occurring after chemotherapy.; Radiation-induced nausea and vomiting [EFO:0006912]: Emesis and queasiness occurring after radiotherapy.
Reactome: R-HSA-6792753
Evidence: physical interaction evidence used in manual assertion (ECO:0000353); intact:EBI-11163666
References: PMID 24528238, PMID 17392525